Acot1, acyl-CoA thioesterase 1 (Rattus norvegicus)
==================================================

Lipid-related gene in the LIPID MAPS Proteome Database (LMP012639). Gene ID 50559. UniProt O88267.

Synonyms: Cte1;
Map Location: 6q31
EC Number: 3.1.2.2
Summary: mouse homolog has acyl-CoA thioesterase activity against long-chain acyl-CoAs; may play a role in lipid metabolism [RGD, Feb 2006]
Catalytic Activity: Palmitoyl-CoA + H(2)O = CoA + palmitate.
Function: Acyl-CoA thioesterases are a group of enzymes that catalyze the hydrolysis of acyl-CoAs to the free fatty acid and coenzyme A (CoASH), providing the potential to regulate intracellular levels of acyl-CoAs, free fatty acids and CoASH. Active towards fatty acyl-CoA with chain-lengths of C12-C16.
Induction: In the liver, by peroxisome proliferator (Clofibrate) treatment, via the peroxisome proliferator-activated receptors (PPARs) or fasting for 24 hours.
Similarity: Belongs to the C/M/P thioester hydrolase family
Subcellular Location: Cytoplasm.
Subunit: Monomer.
Tissue Specificity: Expressed in liver.
KEGG pathways: Biosynthesis of unsaturated fatty acids; Fatty acid elongation; Metabolic pathways
GO function: acyl-CoA hydrolase activity (IDA); carboxylic ester hydrolase activity (IEA); palmitoyl-CoA hydrolase activity (IEA)
GO process: acyl-CoA metabolic process (IEA); lipid metabolic process (TAS)
GO component: cytosol (IDA)
Domains: Acyl-CoA thioester hydrolase/bile acid-CoA amino acid N-acetyltransferase; Acyl-CoA thioesterase, long chain; Alpha/Beta hydrolase fold; BAAT/Acyl-CoA thioester hydrolase C-terminal